L-threonine degradation via oxydo-reductase pathway in Coxiella burnetii (strain RSA 331 / Henzerling II)

Class: Amino-acid degradation

Sub-pathway: glycine from L-threonine
Step 1 of 2: L-threonine 3-dehydrogenase, gene tdh (COXBURSA331_A0201), UniProt A9NA21, EC 1.1.1.103
  L-threonine + NAD(+) = (2S)-2-amino-3-oxobutanoate + NADH + H(+) [RHEA:13161]
  Cofactors: Zn(2+)
  Location: Cytoplasm
  Evidence for the pathway: by sequence model
